CYP2J2
Organism: Homo sapiens
Identifier: P51589
Protein name: Cytochrome P450 2J2

Regulation collected from pathway and interaction resources:
- Signalling regulators without a cited paper, each activates CYP2J2: JUN [Wang]
- JUN (Transcription factor Jun) induces transcription of CYP2J2 [DoRothEA-A, ExTRI, GEREDB, HTRI, HTRIdb, TRRUST, DoRothEA confidence A; PMID 12737630, 16008525, 20180943, 20194533]
- FOSB+JUN complex induces transcription of CYP2J2 [DoRothEA-A, ExTRI, GEREDB, HTRI, TRRUST; PMID 12737630, 16008525, 20194533]
- FOSB+JUNB complex induces transcription of CYP2J2 [DoRothEA-A, ExTRI, GEREDB, HTRI, TRRUST; PMID 12737630, 16008525, 20194533]
- FOSB+JUND complex induces transcription of CYP2J2 [DoRothEA-A, ExTRI, GEREDB, HTRI, TRRUST; PMID 12737630, 16008525, 20194533]
- FOSL1+JUN complex induces transcription of CYP2J2 [DoRothEA-A, ExTRI, GEREDB, HTRI, TRRUST; PMID 12737630, 16008525, 20194533]
- FOSL1+JUNB complex induces transcription of CYP2J2 [DoRothEA-A, ExTRI, GEREDB, HTRI, TRRUST; PMID 12737630, 16008525, 20194533]
- FOSL1+JUND complex induces transcription of CYP2J2 [DoRothEA-A, ExTRI, GEREDB, HTRI, TRRUST; PMID 12737630, 16008525, 20194533]
- FOSL2+JUN complex induces transcription of CYP2J2 [DoRothEA-A, ExTRI, GEREDB, HTRI, TRRUST; PMID 12737630, 16008525, 20194533]
- FOSL2+JUNB complex induces transcription of CYP2J2 [DoRothEA-A, ExTRI, GEREDB, HTRI, TRRUST; PMID 12737630, 16008525, 20194533]
- FOSL2+JUND complex induces transcription of CYP2J2 [DoRothEA-A, ExTRI, GEREDB, HTRI, TRRUST; PMID 12737630, 16008525, 20194533]
- FOS+JUN complex induces transcription of CYP2J2 [DoRothEA-A, ExTRI, GEREDB, HTRI, TRRUST; PMID 12737630, 16008525, 20194533]
- FOS+JUNB complex induces transcription of CYP2J2 [DoRothEA-A, ExTRI, GEREDB, HTRI, TRRUST; PMID 12737630, 16008525, 20194533]
- FOS+JUND complex induces transcription of CYP2J2 [DoRothEA-A, ExTRI, GEREDB, HTRI, TRRUST; PMID 12737630, 16008525, 20194533]
- JUN complex induces transcription of CYP2J2 [DoRothEA-A, ExTRI, GEREDB, HTRI, TRRUST; PMID 12737630, 16008525, 20194533]
- JUNB complex induces transcription of CYP2J2 [DoRothEA-A, ExTRI, GEREDB, HTRI, TRRUST; PMID 12737630, 16008525, 20194533]
- JUNB+JUND complex induces transcription of CYP2J2 [DoRothEA-A, ExTRI, GEREDB, HTRI, TRRUST; PMID 12737630, 16008525, 20194533]
- JUND complex induces transcription of CYP2J2 [DoRothEA-A, ExTRI, GEREDB, HTRI, TRRUST; PMID 12737630, 16008525, 20194533]
- JUN+JUNB complex induces transcription of CYP2J2 [DoRothEA-A, ExTRI, GEREDB, HTRI, TRRUST; PMID 12737630, 16008525, 20194533]
- JUN+JUND complex induces transcription of CYP2J2 [DoRothEA-A, ExTRI, GEREDB, HTRI, TRRUST; PMID 12737630, 16008525, 20194533]
- hsa-let-7b-5p targets the mRNA of CYP2J2 [miRTarBase; PMID 22761738]
- Small molecules without a cited paper, each acts on CYP2J2: 30323, 31703 [CancerDrugsDB]

Intercellular roles and location: intracellular, receptor